Reaction: Isolecyl-Prolyl-Lysine (MNXM744759) [side 1] = Isolecyl-Prolyl-Lysine (MNXM744759) [side 2]
Mass and charge balanced. Transport between compartments.
Compounds:
- Isolecyl-Prolyl-Lysine (MNXM744759; biggM:ileprolys), C17H33N4O4, charge 1, SMILES CCC(C)[C@@H](N)C(=O)N1CCC[C@@H]1C(=O)N[C@H](CCCC[NH3+])C(=O)O

The same reaction in each source database:
- BiGG: Isolecyl-Prolyl-Lysine [model boundary] = Isolecyl-Prolyl-Lysine [extracellular]

Names: Exchange of IleProLys

Source identifiers: BiGG EX_ileprolys_e
MetaNetX MNXR156856
